Usp25 (MGI:MGI:1353655)
GO-CAM causal activity model. Organism: Mus musculus.

Annotated activities:
- Usp25 has cysteine-type deubiquitinase activity [sequence similarity: PMID 10644437]
- Usp25 acts causally upstream of or within ubiquitin-dependent protein catabolic process [sequence similarity: PMID 10644437]
Other statements:
- Usp25 (part of proteasome complex) [sequence similarity: PMID 10644437]